# References for The Toxic Hok/Gef Protein (Hok/Gef) Family (TC 1.E.53)

Boulaiz, H., J. Prados, J.A. Marchal, A.M. García, L. Alvarez, C. Melguizo, E. Carrillo, J.L. Ramos, and A. Aránega. (2003). Transfection of MS-36 melanoma cells with gef gene inhibits proliferation and induces modulation of the cell cycle. Cancer Sci 94: 564-568.
Brielle, R., M.L. Pinel-Marie, and B. Felden. (2016). Linking bacterial type I toxins with their actions. Curr. Opin. Microbiol. 30: 114-121. [Epub: Ahead of Print]
Gerdes, K., A.P. Gultyaev, T. Franch, K. Pedersen, and N.D. Mikkelsen. (1997). Antisense RNA-regulated programmed cell death. Annu Rev Genet 31: 1-31.
Harms, A., E. Maisonneuve, and K. Gerdes. (2016). Mechanisms of bacterial persistence during stress and antibiotic exposure. Science 354:.
Poulsen, L.K., A. Refn, S. Molin, and P. Andersson. (1991). Topographic analysis of the toxic Gef protein from Escherichia coli. Mol. Microbiol. 5: 1627-1637.
Poulsen, L.K., N.W. Larsen, S. Molin, and P. Andersson. (1989). A family of genes encoding a cell-killing function may be conserved in all gram-negative bacteria. Mol. Microbiol. 3: 1463-1472.
Verstraeten, N., W.J. Knapen, C.I. Kint, V. Liebens, B. Van den Bergh, L. Dewachter, J.E. Michiels, Q. Fu, C.C. David, A.C. Fierro, K. Marchal, J. Beirlant, W. Versées, J. Hofkens, M. Jansen, M. Fauvart, and J. Michiels. (2015). Obg and Membrane Depolarization Are Part of a Microbial Bet-Hedging Strategy that Leads to Antibiotic Tolerance. Mol. Cell 59: 9-21.
Wilmaerts, D., M. Bayoumi, L. Dewachter, W. Knapen, J.T. Mika, J. Hofkens, P. Dedecker, G. Maglia, N. Verstraeten, and J. Michiels. (2018). The Persistence-Inducing Toxin HokB Forms Dynamic Pores That Cause ATP Leakage. MBio 9:.